L-Gulonolactone (cpd00765) in ModelSEED biochemistry

formula C6H10O6, charge 0, mass 178.0; SMILES O=C1O[C@H]([C@@H](O)CO)[C@H](O)[C@@H]1O; InChIKey SXZYCXMUPBBULW-SKNVOMKLSA-N

Synonyms: (3S,4R,5R)-5-[(1S)-1,2-dihydroxyethyl]-3,4-dihydroxydihydrofuran-2(3H)-one; L-Gulonic acid gamma-lactone; L-Gulono-1,4-lactone; L-Gulono-gamma-lactone; L-gulono-1,4-lactone; gamma-Gulonolactone; gulonic acid gamma-lactone; gulonolactone

KEGG C01040; MetaCyc L-GULONO-1-4-LACTONE; ChEBI 17587; BiGG gullac

Formed in:
- H+ [outside] + L-Gulonolactone [outside] <=> H+ [inside] + L-Gulonolactone [inside] (rxn11399)
- L-Gulose => 2 H+ + L-Gulonolactone (rxn26757)
- NAD + L-Gulose <=> NADH + H+ + L-Gulonolactone (rxn45565)
Consumed in:
- H2O + L-Gulonolactone => H+ + Gulonate (rxn02100, EC 3.1.1.17, 3.1.1.25)
- NADP + L-Gulonolactone <=> NADPH + H+ + Glucurone (rxn02278, EC 1.1.1.20)
- O2 + L-Gulonolactone => H2O2 + L-xylo-Hexulonolactone (rxn02279, EC 1.1.3.8)
- O2 + L-Gulonolactone => H2O2 + L-xylo-hex-3-ulono-1,4-lactone (rxn20008)
- O2 + L-Gulonolactone => H2O2 + L-Ascorbate + H+ (rxn23445, EC 1.1.3.8)
- L-Gulonolactone => L-Ascorbate + 3 H+ (rxn26758)
- L-Gulonolactone + 4 Cytochromes-C-Oxidized <=> 4 H+ + Dehydroascorbate + 4 Cytochromes-C-Reduced (rxn42385, EC 1.3.2.-)
- L-Gulonolactone + 2 Cytochromes-C-Oxidized <=> L-Ascorbate + 3 H+ + 2 Cytochromes-C-Reduced (rxn44140)
- O2 + L-Gulonolactone => H2O2 + L-xylo-hex-3-ulonolactone (rxn48749)
- L-Gulonolactone + 2 Fe(III)-[cytochrome c] <=> L-Ascorbate + 3 H+ + 2 Fe(II)-[cytochrome c] (rxn52429)